Regulon: GAT1 regulon (part 3 of 4)
Species: Saccharomyces cerevisiae S288c
Database: YEASTRACT+
Systematic name: YFL021W
Product: Gat1p
Targets: 3959 genes: 141 with DNA binding evidence, 3910 with expression evidence, 92 with both
Sign: positive means that the factor raises the gene's expression

YCR006C, DFP3, ADY2, ADP1, PGK1, POL4, CTO1, CWH43, MAK31, PMP1, YCR025C, NPP1, FEN2, RPS14A, BPH1, RRP43, PHO87, TAF2, YCR043C, BUD23, THR4, PWP2, YIH1, TAH1, ATG15,
CPR4, RSA4, SOL2, FUB1, SRB8, TRX3, FIG2, MSH3, CDC50, HMRA1, GIT1, YCR099C, EMA35, YCR102C, RDS1, LRG1, GUD1, AIM6, PHO13, YPD1, PTP1, GCS1, SHS1, HBT1, FMP45,
CDC13, RRI1, PRR2, YDL211C, UGA4, NHP2, GLE1, YCX1, RTN2, MRPL11, TRM8, MGT1, GGC1, PPH22, YDL186W, YDL185C-A, GLT1, UGX2, NRP1, CDC36, CDC9, CMR1, SAS10, RPC53, NOP14,
YDL144C, CCT4, BPL1, RDI1, RPL41B, CDC53, STF1, VCX1, UBP1, YDL118W, CYK3, YDL114W, TRM3, YDL109C, MSS2, QRI1, BUG1, SNU23, SRP14, UBX3, LUC7, YDL086W, YDL085C-A, SUB2, RPL13A,
RPP1A, THI3, MRK1, RPL31A, YET3, COX9, IDP1, UBC9, SYO1, YDL062W, PSA1, LHP1, STP4, MTF2, YDL041W, NAT1, PUS9, SLM3, DBP10, PRP9, YDL023C, GPM2, RPN4, OSH2, TSC13,
NOP1, SLX5, YDL012C, YDL011C, ATP16, YRB1, RPL4B, DAD1, KCS1, DAS2, SES1, RPS11A, NSI1, MIX14, MRH1, LYS14, ENA1, RPC11, TPI1, CDC34, EMC10, UBC5, MAK21, YDR061W, LCB2,
RPS13, RRG1, RTR2, DOA4, FMP16, PPH3, SHU2, VPS41, PDC2, RRP8, TVP23, AFR1, ILT1, YDR094W, GIS1, GRX3, BMH2, ARX1, SPO71, TMS1, TMN2, FOB1, PDS1, MRX14, MRPL1,
APC4, VBA4, TRM1, INO2, YDR124W, ECM18, SWF1, ARO1, FIN1, YDR131C, MRX16, YCF1, RGP1, MTQ2, SAN1, SWI5, EKI1, NUM1, CTH1, GIR2, CPR1, RPA14, YDR157W, HOM2, SAC3,
SSY1, HMO1, CSN9, NVJ3, PLP1, MSS116, REF2, YDR199W, MSC2, EBS1, UPC2, AHA1, ADR1, YDR222W, ADK1, YDR230W, RTN1, SEC26, SNU56, PEX5, YDR250C, BTT1, CHL4, RKM4, YDR262W,
AKR1, PEX10, CIA1, CCC2, MTH1, RNH202, RRP45, PHM6, ZIP1, MGP12, SSD1, HDA2, BFR2, CPR5, HNT2, SUM1, TFB1, HIM1, SWA2, DAD4, MRPL35, TIM11, PEP7, UTP4, YCG1,
YDR327W, SKP1, UBX5, GPI8, MRP1, PAL1, ATP22, YPQ2, GGA1, EAF1, SEM1, CDC40, KEI1, YPR1, CTS2, VPS74, FRQ1, PHO92, BCS1, ARH1, RGA2, SDH6, NKP1, EFT2, SHE9,
RPT3, NCB2, RPB7, MRP20, STE14, RRP17, YDR413C, YDR417C, RPL12B, RAD30, SIP1, RPN9, CYM1, YDR433W, GPI19, LRS4, APT2, YDR444W, UTP6, YHP1, TSA2, YDR455C, PFA5, MFA1, PKH3,
RPL27B, SNM1, PEX29, RIB3, SLD5, PKH1, IZH1, MZM1, RSM28, ITR1, SMT3, GRX2, EUG1, FPR2, AGE1, RBA50, HLR1, CAB1, YDR535C, FDC1, IRC4, YEL073C, RMD6, DLD3, YEL067C,
HPA3, SIT1, CAN1, SOM1, POL5, RPL12A, RML2, GLY1, GDA1, YEF1, CYC7, RAD23, BUD16, SNU13, PMP2, VAB2, MNN1, NOP16, YND1, NUG1, YER010C, HEM14, FAA2, BIM1, GPA2,
YAT2, GCD11, CHO1, MIG3, FIR1, ZRG8, ARB1, MXR1, SAH1, MEI4, SPO73, CAJ1, RSM18, HOM3, HIS1, RPL34A, FCY22, GPP2, ALD5, RPS24A, AIM9, YER084W, SBH1, RAD51, UBP9,
UBC6, SSA4, MAM1, SLX8, SCS2, DSE1, RSP5, NSA2, LCP5, COM2, PMD1, RTR1, FTR1, PEA2, SPI1, UBP3, COG3, YER158C, BUR6, SPT2, RAD4, RAD3, TMT1, BMH1, FAU1,
PUG1, SNO3, AQY3, RIM15, CAK1, STE2, BUD27, GAT1, SMX2, MDJ1, IES1, BLM10, SPB4, YPI1, RPN11, CMK1, FAB1, ROG3, PES4, LSB3, HIS2, ULI1, MET10, SMC2, RRT5,
RPL29, IRC5, RMD8, KGD4, PRE4, RET2, YFR056C, HFM1, ZIP2, PDE1, BRR6, RTF1, HAP2, MTO1, SEC15, EMC4, SAP4, OST5, VRG4, SDT1, EDC1, YGL214W, SKI8, SIP2, CHC1,
MCM6, MDS3, YGL193C, CDC55, YGL185C, STR3, GTS1, ATG1, MPT5, SAE2, NUP49, ROK1, SPO74, SUA5, YGL165C, YRB30, RAD54, SUT1, YIP5, AIM14, RCK1, ARI1, LYS5, PEX14, YGL152C,
NUT1, ARO2, TIP20, ROG1, GPI10, HUL5, RPL1B, YGL132W, CEG1, RSM23, MET13, GPG1, CUE3, ARC1, YGL102C, SEH1, TOS8, PAN2, SPC105, MMS2, MIY3, YGL081W, RPL7A, AFT1, RPB9,
MNP1, ALG2, PYC1, ERV14, YGL052W, MST27, YGL042C, PNC1, VIR1, YGL034C, AGA2, RPL30, CKB1, ERG4, MPO1, BRP1, COG7, SWC4, TFG2, STF2, YGR011W, SNU71, UGA1, VMA7, RPS25A,
MSP1, MTE1, YGR054W, MUP1, LST7, ADE6, YGR064W, VHT1, YGR069W, UPF3, PAC10, YGR079W, SLX9, PIL1, NNF2, PRP31, DBF2, RRP46, ESP1, TEL2, NOP7, SRB5, VMA21, VOA1, YGR107W,
CLB6, YGR114C, SPT6, YGR117C, COG2, ASN2, YGR126W, UTP8, YGR130C, PHB1, PEX4, YGR137W, TPO2, CBF2, ENP2, ECL1, GPC1, RSR1, PTI1, MTR3, NSR1, TIF4631, GTR2, MRPS35, PEX35,
YIP1, CBP4, ERG1, OKP1, TIM13, QCR9, HGH1, BUB1, CRH1, YGR190C, PMT6, ELP2, YGR201C, PCT1, YCH1, SLI1, GPI1, CRM1, YGR219W, TOS2, PET54, AMA1, SMI1, PHB2, NAS6,
YHB1, MIC26, PEX21, YAP1802, YGR242W, MPC3, SDA1, BRF1, CPD1, SOL4, GND2, SAY1, MES1, FOL2, EFG1, SCW4, YOR1, BGL2, BIO2, ARN2, ARN1, EFM1, RPL8A, ECM29, OPI1,
RPS20, PRS3, YAP3, MRP4, RPL14B, OSH7, LEU5, NEM1, STP2, ERG11, SOD2, RPL27A, ARD1, YSC84, RPS27B, MAS2, YHI9, RRM3, ERC1, YHR033W, PIH1, BRL1, MSC7, SRB2, INM1,
SMF2, CPR2, SSZ1, SSF1, ERG7, NOP10, OSH3, PPE1, KSP1, GAR1, YNG2, MSR1, YHR095W, SBE22, GRE3, ERP5, UBA4, CIA2, ANS1, FUR1, ARP1, YHR130C, YHR131C, ECM14, WSS1,
ARO9, YHR138C, SPS100, YHR140W, RPL42B, DSE2, SKG6, SPO12, LIN1, DNA2, ATG7, ENO2, CTR2, FMO1, STB5, ERG9, LNP1, EGD2, NVJ1, UTP9, AIM18, AIM46, RPN10, RPS4B, MNL1,
SCH9, BAT1, YIL165C, NIT1, YIL163C, POT1, RRD1, ESL1, MCM10, MLP2, RPL40A, PAN6, YIL141W, TMA108, OM45, RPL16A, RRT14, SIM1, POG1, QDR2, SHQ1, DPH1, YIL102C, XBP1, SGA1,
PRK1, UTP25, AVT7, YIL086C, KTR7, RCI37, PCI8, YRB2, SNP1, YIL059C, VHR1, YIL055C, YIL054W, GPP1, PCL7, SYG1, PIG2, PRM2, CKA1, CAP2, SSM4, EMA17, YIL028W, EMC5, IRR1,
VID28, BAR1, TIR3, YIA6, EPS1, BET1, CFD1, YIL001W, SGN1, AIM21, IST3, PAN1, EGH1, DSN1, SEC11, DAL1, DAL4, DAL2, DCG1, DAL3, LYS1, YJL215C, OPT1, PEX2, CBP1,
NUC1, LAA1, YJL206C, NCE101, PRP21, YJL193W, RPS14B, RPL39, MNN5, ATG36, GON7, RBH1, ATP12, PFD1, CPS1, TOH1, ERG20, JJJ2, FMP33, CIS3, SSY5, YJL152W, SNA3, ROQ1, YAK1,
RPB4, RPS21B, LCB3, YJL132W, PBS2, NIT2, ALB1, YJL118W, PHO86, NCA3, GSH1, LSB6, PHS1, BBC1, MAD3, YJL009W, CTK2, SYS1, COX16, PRE3, MPP10, MRX12, SAG1, APL1, MET3,
CAL4, PEX39, GPI14, TMA22, TES1, RAV1, RAD26, HUL4, URB2, SSC1, ANB1, OSM1, RAD7, BFA1, KCH1, MNN14, RPA12, CCT5, ARP3, TOR1, RFC2, HAM1, MOG1, BNA2, YJR079W,
AIM24, EAF6, YJR087W, EMC2, GRR1, JJJ3, YUH1, VPS25, URA8, LIH1, ABM1, YMR1, PXP2, NNF1, RSM7, STE24, RPS5, ENT3, EFM3, MNS1, SGM1, TIM8, IML1, YJR142W, PMT4,
RPS4A, HMS2, DAL5, YKL222C, FRE2, JEN1, OXP1, SAC1, TRP3, STE6, LOS1, PTK1, PEX1, YKT6, MIA40, MST1, ACP1, DPH2, FAT3, SPE1, FAS1, YKL177W, EBP2, KKQ8, TPK3,
MCD4, PIR3, KDX1, ELF1, RCN1, RPS27A, RSM22, GPM1, NNR2, SDH1, RPT1, SDH3, YKL136W, APL2, RCI50, RMA1, SRP21, DGR2, OAC1, SBA1, APN1, KTI12, SLD2, YKL107W, AAT1,
GFA1, APE1, HSL1, MTC2, CWP2, BUD2, MDH1, HOT13, RRP14, PSG1, AAN1, OSI1, NUP100, YET1, MNR2, MSN4, FBA1, NUP120, OAR1, ANR2, PRI2, MMO1, PHD1, VPS24, NFU1,
PTM1, AIM26, UGP1, TUL1, TTI1, YKL031W, MAE1, TFA1, GPX1, SKA1, SPT23, RAM2, SWD2, HCS1, ATP7, PUT3, ARC19, PRP40, CCE1, UFD4, MRT4, CAP1, BYE1, MET14, PAP1,
ECM9, YKR005C, MRPL13, MEH1, FOX2, FPT1, PRY2, YPT52, YKR015C, MIC60, HEL1, YKR018C, VPS51, GCN3, SET3, SPO14, CAF4, YKR041W, UTH1, UIP5, YKR045C, FMP46, TRK2, YSR3, TIF1,
UTP30, LAS1, BET3, YKR070W, DRE2, SIS2, YKR075C, ECM4, RPF2, NUP133, PRP16, TVP38, TGL4, RPL40B, UBP11, SIR1, MMP1, HSU1, YCT1, YLL053C, FRE6, ATG10, VPS13, YLL032C, HSP104,
PAU17, SSA2, POM33, KNS1, BPT1, PUF3, DRS1, MMM1, YLR001C, NOC3, CMS1, PAM18, LOT6, PML1, PSR2, IRC25, UBR2, AAT2, RPL15A, SMF3, YLR036C, PAU23, RIC1, YLR041W, STU2,
YLR046C, RPS0B, IES3, NRS1, OSW2, SHM2, PER33, SPC3, FYV7, RGR1, BUD20, YLR076C, EMP46, GAL2, EMP70, ALT1, XDJ1, GEP5, SUL2, YLR101C, CDC45, LCL2, YLR108C, CCW12, YLR111W,
YLR112W, YLR126C, DCN1, ZRT2, USB1, CKI1, SLX4, RMP1, SPE4, SMD3, PEP3, GID11, STM1, PCD1, ACS2, RPS31, YLR169W, DPH5, CBF5, YLR177W, TFS1, SWI6, TOS4, PWP1, PBA1,
HMX1, ENT2, HRD3, TUB4, UTP13, IFH1, ADY4, YLR232W, THI7, FAR10, ARV1, SYM1, HAP1, YLR257W, GSY2, LCB5, YPT6, PDR8, SEC22, YLR269C, DCS1, YSH1, YLR279W, ECI1, MEC3,
GUF1, GCD7, YHC1, MET17, STT4, UBC12, ATG39, MRPL15, SPH1, EST2, BUD6, CWC24, MID2, NUP2, FKS1, GAS2, YLR345W, ORM2, LUG1, BUD8, ATG33, YLR358C, NMD4, GRX8, SSQ1,
ARC18, ELO3, VID22, FBP1, CTF3, ART10, CST9, DUS3, SEI1, RPL31B, UTP21, BER1, INA1, CDC73, YLR419W, URA4, RPN13, DCK1, MAG2, CRN1, SEN1, ATG23, ECM30, CAR2, LSM3,
RPS1A, SIR3, FPR4, HMG2, LEU3, SST2, YLR456W, NBP1, YML131W, MSC1, GTR1, NDI1, NGL3, NAB6, TAF8, DAT1, BUL2, YML108W, PML39, URA5, MDM1, NUP188, CAC2, YML101C-A, CUE4,
TSL1, YML099W-A, VPS9, RAD10, UTP14, YML082W, DUS1, HMG1, ERV41, RPS1B, HUG1, SML1, IMD4, SPC2, GAL80, AIM32, PRP39, RRN11, CGI121, YML034C-A, SRC1, RAD52, RCF1, USA1, YOX1,
RPS17A, APT1, UNG1, TRM9, UBX2, YML009C-A, ERG6, YPT7, MIX17, MVP1, CLU1, BUD22, PEX9, UBC7, PEX12, TAP42, FAR8, RSF1, ARP9, RCH1, IMP2, MSN2, SUB1, ARG80, CSM3,
ERB1, YMR052C-A, FET3, SEN15, SAM37, ARG7, SOV1, AVO2, NAT4, TVP18, SDD2, VPS20, SEC14, YMR082C, YMR084W, VBA1, YMR090W, NPL6, CTF13, SNO1, YMR099C, SRT1, LAF1, YPK2, PGM2,
MYO5, HFD1, YMR114C, MGR3, SHH3, YMR122C, EPO1, ECM16, GID8, SIP5, TIF34, LDO45, SWP1, ATG16, HLJ1, DNF3, MSS11, PAH1, MLH1, ALD3, HOT1, YMR172C-A, ECM5, MMT1, FPY1,
SPT21, RGM1, SSO2, SPG5, YMR196W, ERG2, TOM40, YMR206W, ERG12, DML1, EFR3, CEF1, SCJ1, GAS3, TRS130, ESC1, UBP8, MRE11, MTF1, RRP5, PEP5, FUS2, RNA1, DFG5, RNT1,
YHM2, ADG3, HOR7, PET111, PPA2, ZDS1, BUL1, DSK2, ATR2, GPI12, YKU70, HER2, PRC1, LIP1, DYN3, ATM1, ADH2, YMR304C-A, PSE1, NIP1, GLC8, DIA1, YMR321C, SNZ2, RPD3,
MDJ2, ATP11, DAL82, ZIM17, KRI1, MCK1, YPT11, RPL18B, MRX6, RIM21, MSB3, MID1, HCH1, TOF1, SEC2, PIK1, IST1, ATX1, DSL1, MPA43, RPA49, VPS75, SLA2, URE2, POP1,
ADE12, IES2, MRX7, YNL208W, RIO2, YNL205C, SPS18, SPS19, PSY2, YNL195C, YNL193W, KAR1, UBP10, MRPL19, NOP13, YNL174W, APC1, SKO1, RPL42A, CBK1, ASI2, IGO1, ALF1, AAH1, EAF7,
FPR1, CPT1, TOM70, MLS1, DBP2, NOP15, YNL108C, LEU4, POL1, RAS2, APP1, YPT53, NST1, RHO2, SWS2, TPM1, APJ1, IMP4, LAT1, YDJ1, MTQ1, NOP2, OCA2, POR1, SFB2,
SLM2, LAP2, YIP3, COG6, YNL034W, SIW14, FAP1, RCM1, HDA1, PUB1, PYP1, SIS1, LST8, PET8, RLP7, DOM34, CIT1, ATO2, SWM2, VPS27, RCF2, ATP23, MRPL50, SNF12, SEC12,
BUD17, ZNG1, ABZ1, MRPS12, DBP6, YNR042W, MVD1, AGA1, PET494, TRM112, BRE5, NOG2, ESF2, BIO4, PUL4, YNR064C, YNR066C, BSC5, BDS1, YOL163W, YOL162W, YOL159C-A, HPF1, ZPS1, GRE2,
DCP1, PEX11, CTR9, NOP8, RIB4, MED7, HRT1, RPL25, MDH2, TRM13, HRP1, RPL18A, YOL118C, RRI2, MSN1, PAP2, SKM1, MSB4, MDY2, YOL107W, TPT1, WRS1, MPD2, ATG34, REX4,
MDM20, THP1, SDH5, NUF2, PRS5, GPD2, DDR2, SPE2, RRT8, LDS2, PSK2, NTG2, RPP2A, PRE6, YOL037C, OPI10, MIM1, LAG2, DIS3, TOS7, CMK2, IRC10, HTZ1, IZH2, UTP23,
RTS1, AHC1, BUB3, CIN5, DFG16, AKR2, SHE4, PEP12, CYC2, CKB2, GLO4, WHI2, DBP5, YOR050C, TMC1, YOR053W, NOB1, ASE1, YNG1, CYT1, MSA1, ALG8, ATX2, DIA2, OST3,
TMA46, RKI1, RPS7A, YOR097C, KTR1, OST2, AZF1, RPO31, GCY1, YOR121C, PFY1, RGA1, ADE2, VPS17, IRC14, ARP8, ELG1, SPP2, MRPL23, ATG40, PDR5, SLP1, NFI1, PET123, SME1,
MTR10, SWT1, RPS28A, YOR169C, LCB4, DCS2, MPC54, SYC1, DCI1, SER1, YOR186W, IES4, TOA1, YOR200W, MRM1, NPT1, RPB10, RCN2, YOR225W, HER1, WTM1, MKK1, MGE1, RPL33B, DFR1,
HES1, SSP2, CLP1, SEC63, CDC31, RPT4, GCD1, GPN2, DSE3, VPH1, YTM1, YOR283W, HUA2, RDL2, RRP36, SNF2, YPK9, YOR292C, UAF30, YOR296W, TIM18, MUM3, YOR302W, CPA1, BIL1,
NOP58, YOR314W, COT1, YOR318C, GNT1, SNC2, VMA4, ALA1, TYE7, PYK2, PUT4, TFB6, SOG2, MSC6, GDS1, SNX3, PDE2, PRT1, PIP2, SCP1, RAD17, MRS6, GPB1, NUD1, ALD4,
AMF1, FRE3, FIT3, YOR385W, YOR389W, YPL278C, YPL277C, SAM4, MDL2, KAR9, DIP5, KEL3, YPL257W, CLN2, GYP5, GAL4, YPL247C, RBD2, IQG1, CIN2, SUI3, USV1, ALG5, SAR1, YPL216W,
PUS1, YPL205C, TPK2, ETL1, OXR1, MIY2, NAB3, MF(ALPHA)1, YPL185W, YPL182C, CTI6, TCO89, NIP100, COX10, OYE3, DAP1, YPL162C, TGS1, PRM4, KIP2, RAD53, PRP46, ATG5, PPT2, NOP53,
YPL142C, UME1, ISU1, NAN1, KAP120, SPC29, VPS30, DBP1, BEM3, YPL114W, YPL113C, PEX25, YPL108W, DPC25, MSD1, ELP4, INA17, EEB1, NOG1, SSU1, RLM1, YPL088W, SEC16, BRO1, RPL21B,
GCR1, YPL071C, VPS28, CWC27, PDR12, SUR1, LCL1, LEE1, ARL3, SGF11, VPS16, NOP4, SSN3, ISM1, MET31, EGD1, PMA2, YPL035C, SKS1, YPL025C, RMI1, MET12, RAD1, CIP1, RRP12,
TAF3, RET3, CHL1, ULA1, SNF8, HAT1, YPR003C, AIM45, ICL2, HAA1, RPA135, YPR014C, TIF6, MCM4, ATP20, AGC1, EAF3, CCL1, NTO1, SRO7, IRC16, TIF5, PUF2, MSF1, ATG11,
YPR050C, MAK3, NHP6A, SMK1, YPR063C, YPR064W, UBA3, MED1, YPR071W, TKL1, YPR078C, MRL1, GRS2, DIB1, SRP54, ASR1, SYT1, SNT309, FHL1, GLD1, MRD1, ALE2, THI22, SPN1, YPR136C,
RRP9, KAR3, NCE102, TPO3, ORC4, MET16, YPR170C, BSP1, YPR172W, PRP4, GDB1, ATG13, MLC2, SKI3, QCR2, OPT2, OAF1, SPC72, CLN3, MTW1, POP5, GIP4, SNC1, DRS2, MAK16,
LTE1, PMT2, FUN26, CCR4, ATS1, FUN14, TFC3, SWD1, SEN34, ADE1, SFT2, ATP1, RPL32, MAP2, RPL23A, BOI1, CDC27, YBL081W, ILS1, PRX1, KIP1, SKT5, MOH1, RRT1, FUI1,
MRPL16, POL12, LSM2, NCL1, POP8, FUS3, YBL012C, SLA1, LDB7, ECM15, RER2, COQ1, UGA2, DSF2, HHF1, YBR012C, YBR013C, GRX7, MNN2, CPP1, KAP104, GAL1, HMT1, SCO1, QDR3,
ZTA1, FMP23, YRO2, MUM2, TSC3, TRM7, CNM1, ECM2, TIP1, BAP2, ALG14, YBR071W, SLM4, RPG1, TEC1, MIS1, RFC5, ARG3, ALY2, SCP160, PRY1, PRY3, APQ13, PSF2, UTP18,
YJL068C, YJL067W, MPM1, LAS21, BNA3, YHC3, BIT61, LOG1, TDH1, MTR4, CHM7, UBX6, MHP1, NSP1, NUP192, HCA4, BET4, ECM19, CSH1, LYS20, YER053C-A

RNA-seq analysis - WT vs TF Mutant (indirect evidence; Hong 2018, PMID 29620523). Strain FY4. Condition: Cells cultured in ammonium-limited chemostats.Strain bearing single GAT1 missense mutations gat1-1 (W321). Transcription factor gene mutation. Genes regulated, sign not stated (2605):
SEO1, YAL064W-B, FLO9, PBY1, YBR096W, SIF2, YMC2, VID24, AIM3, CMD1, ALG1, YSA1, LYS2, YBR116C, TKL2, TEF2, MUD1, CBP6, GRS1, TPS1, AGP2, ATG42, IRA1, MAK5, SUP45,
ADH5, RTC2, YSW1, ARA1, TBS1, APD1, SPP381, RPB5, CNS1, SLI15, TOS1, EXO5, ARL1, TYR1, PEX32, SSE2, NPL4, SMY2, DTR1, RPS6B, YPC1, YBR184W, MBA1, GDT1, NTC20,
RPS9B, RPL21A, MED8, AIM4, KTR4, DER1, MCM7, DUR12, NGR1, MET8, SDS24, PYC2, PCS60, TDP1, YBR225W, ROT2, OM14, ABD1, AAG1, THI2, VVS1, ENP1, HIS7, SPO23, DUT1,
MTC4, POP4, YPT10, REI1, SDH8, BIT2, EFM2, UBX7, DPB3, SAF1, DUG2, SSH1, HAB1, YBR287W, SNF5, CTP1, YBR292C, VBA2, SUL1, MAL33, KRR1, MIC10, PRD1, SPB1, PBN1,
MGR1, GLK1, GID7, SRO9, GFD2, GRX1, LSB5, STE50, HIS4, RNQ1, FUS1, HBN1, FRM2, AGP1, DCC1, STP22, YCL002C, RER1, YCR001W, CDC10, YCP4, CIT2, YCR006C, RVS161, ADY2,
ADP1, POL4, RBP95, HTL1, HSP30, PMP1, RIM1, SYP1, BPH1, ELO2, RRP43, RBK1, YCR043C, BUD23, THR4, CTR86, PWP2, YIH1, TVS1, ATG15, CPR4, RSA4, ERS1, FUB1, PTC6,
ABP1, YCR090C, KIN82, MSH3, CDC39, OCA4, HMRA1, YCR101C, ADH7, ADY3, GUD1, AIM6, PHO13, YPD1, OST4, PTP1, SSB1, HBT1, FMP45, CDC13, DTD1, RRI1, NOP6, SHR3, NHP2,
GLE1, YCX1, HEM3, RTN2, TRM8, YDL199C, GGC1, YDL196W, SEC31, ARF1, YDL185C-A, MRX19, INH1, DLD2, GID12, GLT1, UGA3, UGX2, NRP1, MSH5, SAS10, RPC53, NOP14, YDL144C, SCM3,
STF1, VCX1, PCL2, CDC48, YDL124W, UBP1, EXP1, YFH1, ATG20, TRM3, TMA17, YDL109C, KIN28, QRI1, DUN1, BUG1, RPN6, SRP14, RAM1, NUR1, LUC7, NDE2, SUB2, RPS16B, RPL13A,
MDH3, VAM6, RXT3, RPL31A, AHK1, BDF2, COX9, PEX19, UBC9, SYO1, YDL062W, TSR1, RAD59, USO1, PSA1, LHP1, NPC2, MRP10, MTF2, PRP11, PRM7, PUS9, DBP10, ARP2, MRX9,
RTK1, DIA3, YDL023C, GPD1, GPM2, OSH2, TSC13, NOP1, SLX5, APC11, ATP16, NTH1, RCR2, TRP1, GAL3, RPL4B, KCS1, DAS2, FAL1, SES1, RPS11A, NSI1, YDR029W, PST2, MRH1,
LYS14, KRS1, ENA1, RSM10, RPC11, PST1, UBC5, MAK21, YDR061W, RTR2, OCA6, DOS2, FMP16, PAA1, TPS2, PPH3, SED1, SHU2, VPS41, STN1, RRP8, AFR1, RRP1, VTC5, ILT1,
RLI1, GIS1, BMH2, TVP15, ARX1, TMN2, YDR109C, FOB1, TMA64, APC4, VBA4, TRM1, KIN1, ECM18, ARO1, FIN1, YDR133C, PEX7, TAF12, SWI5, EKI1, KGD2, GIR2, YDR154C, RPA14,
YDR157W, SAC3, ACL4, NBP2, TRM82, SEC5, STB3, HSP42, HMO1, RSM24, SDH4, CSN9, NVJ3, SCC2, CDC1, PLP1, ATC1, MSS116, CBS2, SPC19, COQ4, MSC2, GCD6, TCP1, AHA1,
ADR1, MFB1, GTB1, CRF1, ADK1, PCF11, IVY1, COX20, HEM1, RTN1, PRP42, AMD2, PEX5, MNN10, TRS23, MET32, CHL4, RKM4, HSP78, SWM1, YDR262W, DIN7, PEX10, GLO2, MTH1,
RNH202, RRP45, PHM6, GCN2, MGP12, NSE3, SRP101, HDA2, SUR2, BFR2, PRO1, GPI11, CPR5, SSF2, PIB1, ASP1, TIM11, UTP4, YSP2, SKP1, PEX3, UBX5, YDR341C, HXT3, SVF1,
YPQ2, TRR1, SPC110, GGA1, EAF1, BCP1, SEM1, ESF1, KEI1, YPR1, DXO1, CTS2, FRQ1, BCS1, ATP17, COI1, RPP2B, ATO3, RVS167, UBA2, IAT4, RPT3, SXM1, UTP5, PDR15,
TRS120, SIZ1, STE14, DFM1, ERD1, YDR415C, SYF1, RAD30, ARO80, SIP1, CAD1, DYN2, BNA7, TIF35, CYM1, NPL3, GPI17, PPZ2, GPI19, APT2, SSN2, RPS17B, UTP6, TSA2, NHX1,
TFB3, MFA1, MRPL28, SPP41, RMT2, PKH3, SDC1, RPL27B, JIP4, YDR476C, SNF1, PEX29, PHO8, VPS52, VPS60, RIB3, SLD5, PKH1, IZH1, RSM28, VPS3, PUF6, RPL37B, SAM2, LPP1,
PSP1, GMC1, GIN4, GNP1, SDH7, GRX2, SLF1, EMI2, GRH1, SPS1, AGE1, RBA50, QCR7, APA2, HSP31, STL1, RMD6, DLD3, HXT13, YEL067C, SIT1, AVT2, CAN1, CIN8, SOM1,
HAT2, POL5, AFG1, TCA17, IES6, UTR2, CYC7, SPF1, ECM10, BUD16, SNU13, GEA2, PXP1, PMP2, EDC3, UBC8, GLC3, YEA4, GIM4, WBP1, NUG1, NTF2, YER010C, HEM14, GPA2,
RPN3, YAT2, CHO1, GAL83, MIG3, YPT31, ZRG8, EDC2, ARB1, PHM8, MXR1, SAH1, ERG28, MEI4, CAJ1, TPA1, RSM18, HOM3, PIC2, FCY2, RPL34A, PET117, FCY21, GPP2, VHR2,
RGI1, ALD5, PTP3, UTP7, GET2, ILV1, AIM10, TRP2, MET6, PUP3, AST2, RPS8B, SSA4, MAM1, FLO8, KAP123, LSM4, AVT6, YER121W, DSE1, NSA2, LCP5, COM2, RPS26B, GLC7,
YER134C, GDI1, COX15, FTR1, SPT15, SPI1, MYG1, YER158C, RAD4, PAB1, ADK2, BRR2, GRX4, TMT1, FMP10, AGP3, AQY3, ZNF1, ALR2, SWP82, RGD2, SEC53, OTU1, LAM5, FET5,
RPL22B, MIL1, RIM15, AGX1, STE2, BST1, BUD27, GAT1, LPD1, IES1, SEC4, SPB4, LOC1, YPI1, RPN11, SAD1, YFH7, GCN20, CMK1, GSY1, AIP5, YFR018C, FAB1, ROG3, LSB3,
HIS2, ULI1, MET10, ERJ5, KEG1, MRX20, BNA6, KGD4, PRE4, HXK1, IRC7, ZRT1, FZF1, HXK2, HFM1, ZIP2, PDE1, RAI1, GUS1, RTF1, TAD1, CSE1, HAP2, SEC15, EMC4,
SHE10, VID30, OST5, VRG4, SDT1, COG1, NIF3, KIP3, VAM7, MIG2, SIP2, POX1, YGL204C, EMP24, MDS3, GCN1, COX13, TPN1, STR3, GTS1, MPT5, YGL176C, BUD13, ROK1, SPO74,
SUA5, PMR1, YIP5, YGL159W, ARI1, AMS1, PEX14, YGL152C, YGL149W, RPL9A, RRT6, ROG1, HUL5, RPL1B, CWC23, SOH1, MET13, GPG1, PRP43, ARO5, SNF4, NSA1, MLC1, ARC1, VPS73,
YGK1, SEH1, LSG1, SRM1, VPS45, PAN2, SPC105, NUP145, MIY3, MPC1, DBP3, HNM1, RPL7A, AFT1, NPY1, SGF73, PYC1, YBP2, PKP2, SDS23, ERV14, YGL052W, TYW3, TIF4632, DST1,
YGL039W, OCH1, PNC1, VIR1, MIG1, AGA2, RPL24A, RPL30, PGD1, PIB2, GET1, CKB1, MPO1, PMC1, COG7, RPN14, CDH1, CUL3, TFG2, PRP18, STF2, SEC9, NMA2, YGR011W, MSB2,
YGR016W, YGR017W, UGA1, VMA7, THG1, YGR026W, ERV1, POP6, GSC2, RPL26B, YGR035C, ACB1, BUD9, MTE1, NQM1, UFD1, MUP1, PEF1, ADE6, VHT1, GID10, ROM1, UPF3, PRP38, MRPL25,
TWF1, GCD2, RPL11B, PIL1, PDC6, CTT1, NNF2, UTP22, VAS1, RRP46, ASK10, NOP7, VMA21, VOA1, CLB1, YGR111W, SHY1, SPT6, COG2, MEP1, YGR122W, PPT1, YGR127W, UTP8, YGR130C,
TPO2, CBF2, VPS62, BTN2, SKN1, THI4, ENP2, ECL1, RPL24B, GPC1, CCM1, GTO1, CYS4, CHO2, MTR3, NSR1, YGR160W, RTS3, TIF4631, GTR2, MRPS35, CLC1, PEX35, RBG2, UBR1,
HGH1, HIP1, PDX1, XKS1, FYV8, ELP2, YCH1, ADE3, SER2, TRX2, ZPR1, CCH1, AZR1, PHB2, NAS6, MIC26, YGR237C, PEX21, YAP1802, LSC2, SDA1, SOL4, RIE1, NOP19, COQ6,
GND2, RAD2, TNA1, APL6, BUD32, SAY1, MES1, YGR265W, HUA1, EFG1, RTT102, CAB4, SCW4, PXR1, YOR1, UPA1, ERV29, ZUO1, BIO2, DFP4, ARN1, CBP2, MUP3, SBP1, RPL8A,
WSC4, RIM101, NPR3, AIM17, OPI1, MCO14, YHL017W, DUR3, RPS20, OTU2, YHL012W, ETP1, YHL008C, LAG1, RPL14B, OSH7, LEU5, NEM1, GPA1, ERG11, SOD2, RPL27A, YSC84, ARG4, YHR020W,
RPS27B, MYO1, THR1, YHI9, RRM3, YHR033W, PUT2, BCD1, DOG2, DDE1, INM1, CIC1, RSC30, CPR2, FYV4, RPP1, PAN5, RRP3, SSF1, RRP4, TRM5, PCL5, NOP10, QNS1, PPE1,
PTC7, IRE1, LAM4, LRP1, SAM35, STE12, IPI1, RTC3, RPF1, GAR1, MSR1, HXT4, HXT1, HXT5, PAL2, GEP4, BIG1, KIC1, GRE3, YPT35, TRR2, ERP5, YHR112C, BZZ1, ORC6,
LSM12, EPT1, ANS1, YHR131C, ECM14, NSG1, WSS1, YCK1, SPS100, RPL42B, CHS7, DSE2, IMP3, RTT107, LIN1, KEL1, MPC2, SOL3, DNA2, DBP8, NMD3, YHR173C, FMO1, GND1, KOG1,
IKI1, GPI16, PTH1, ERG9, CTF8, MDM31, NVJ1, UTP9, RIX1, AIM18, RPS4B, SCH9, CRG1, FLO5, IMD2, YIL165C, NIT1, YIL163C, SUC2, POT1, BNR1, COA1, UBP7, VPR1, MLP2,
ATG32, YIL141W, TPM2, TMA108, OM45, VHS2, RPL16A, ASG1, MET18, RRT14, KGD1, AYR1, SIM1, PRM5, SDP1, SEC24, PFK26, MOB1, SHQ1, DPH1, XBP1, SGA1, FYV10, BMT5, RSM25,
YIL092W, UTP25, AIM19, KTR7, SDS3, CAB2, AIR1, RCI37, SER33, RPS24B, EFM4, ARC15, VHR1, YIL055C, YIL054W, GPP1, RPL34B, MMF1, DFG10, NEO1, SYG1, MET30, PIG2, PKP1, GVP36,
APQ12, TED1, PRM2, CKA1, CAP2, BCY1, EMA17, EMC5, IRR1, RPB3, FAF1, VID28, BAR1, YIL014C-A, MNT3, PDR11, DOT5, URM1, NAS2, EPS1, INP51, SGN1, MPH1, AIM21, DJP1,
IST3, EGH1, MSL1, SQT1, YIR016W, YAP5, FLO11, SEC11, YVH1, DAL1, DAL4, DAL2, DCG1, DAL7, DAL3, NRE1, IRC24, YIR042C, HXT8, YJL213W, OPT1, YJL211C, PEX2, CBP1, NUC1,
LAA1, YJL206C, PRP21, ECM25, ACO2, PHO90, ELO1, YJL193W, RPS14B, RPS22A, RPL39, BUD19, ATG36, ATG27, CPS1, TOH1, ASG7, YJL169W, ERG20, QCR8, TPK1, YJL163C, JJJ2, FMP33, CIS3,
FAR1, YJL156W-A, FBP26, INO1, DAS1, RPA34, SMT1, IDS2, SFH5, ROQ1, IRC9, YAK1, TIF2, GLG2, RPS21B, YJL132W, URA2, PBS2, GCD14, ALB1, NCA3, UTP10, GSM1, GSH1, SAP185,
PHS1, PET130, BBC1, MPS3, NOP9, CCT8, CYR1, SYS1, COX16, AVT1, MPP10, MRX12, SAG1, APL1, POL31, SUI2, MHO1, TDH2, MET3, SPC1, CAL4, YJR015W, TES1, REC107, RBH2,
GEA1, RAV1, RAD26, YJR038C, GEF1, URB2, SSC1, ANB1, OSM1, APS2, PTK2, CBF1, ARP3, LIA1, YJR071W, NPA3, BNA2, EAF6, STE18, YJR087W, EMC2, GRR1, FIP1, RPL43B, SFC1,
YJR096W, JJJ3, URA8, ECM27, ABM1, CPA2, PXP2, NNF1, STE24, ILM1, ATP2, RPS5, YJR124C, ENT3, VPS70, RSF2, XPT1, MCM22, TIM8, MET5, IML1, HOM6, IPA1, YJR142W, PMT4,
RPS4A, BAT2, YJR149W, DAN4, DAL5, AAD10, YKL222C, COS9, SRY1, URA1, OXP1, STE6, CBT1, EMC3, LOS1, TOR2, YKL202W, MNN4, PEX1, MIA40, MST1, DPH2, PRS1, TPO5, EBP2,
MRPL38, KKQ8, TPK3, MCD4, KDX1, RPS27A, NNR2, MCR1, DBR1, RPT1, RPC25, LTV1, SDH3, TGL1, SHE2, MYO3, PMU1, SSH4, SRP21, DGR2, OAC1, VPH2, SBA1, KTI12, HAP4,
YKL107W, SEG2, GFA1, APE1, HSL1, YPF1, UTP11, MTC2, CWP2, YJU3, MBR1, YKL091C, MIF2, CAB3, HOT13, RRP14, TEF4, DHR2, LHS1, STB6, NUP100, YNK1, YKL066W, YET1, YKL063C,
MSN4, NUP120, ASK1, LPX2, ANR2, MMO1, SPC42, VPS24, PTM1, RGT1, UGP1, TUL1, YKL033W-A, TTI1, IXR1, MAE1, SKA1, ATP7, PUT3, URB1, ARC19, PRP40, CCE1, MRT4, LAC1,
AUR1, MET14, VPS1, OSH6, MEH1, FOX2, FPT1, PRY2, YPT52, HEL1, YKR018C, VPS51, DBP7, RPC37, GCN3, GMH1, YKR033C, DAL80, UTH1, YKR045C, PLN1, NAP1, FMP46, TRK2, RHO4,
TRM2, RPS21A, GLG1, UTP30, LAS1, PAM17, CCP1, BET3, MET1, YKR070W, YKR075C, ECM4, MSA2, TRZ1, MTD1, RPF2, NUP133, DAD2, HBS1, OMA1, TGL4, SRP40, PTR2, RPL40B, UBP11,
BAS1, SIR1, FLO10, MHT1, MMP1, HSU1, JLP1, YCT1, AQY2, FRE6, RPL8B, ATG10, SDH2, ENT4, GRC3, RIX7, YLL032C, HSP104, POM33, BPT1, EMC6, SOF1, COX17, DRS1, MMM1,
ORC3, RTT109, DNM1, NOC3, CMS1, THI73, SSK1, RLP24, TEN1, LOT6, MEU1, PSR2, SDO1, IZH3, SNF7, AAT2, ADE16, RPL15A, YLR031W, RSC58, MLH2, AFB1, YLR041W, PDC1, RPS0B,
FCF2, NRS1, OSW2, SHM2, FRS1, RPL22A, BMT6, PER33, SPC3, FYV7, XYL2, LAM6, RFU1, BUD20, RPL10, EMP46, EMP70, RAX2, ARP6, SMC4, GEP5, SUL2, NYV1, CHA4, ICT1,
ERG27, YLR101C, APC9, YLR108C, YLR112W, AVL9, CLF1, TML25, YLR126C, DCN1, DIP2, ZRT2, USB1, CKI1, TIS11, PUT1, DPH6, SPE4, GID11, PCD1, YLR152C, ACS2, SHH4, PUS5, SEC10,
APS1, DPH5, TAG1, CBF5, RFX1, YLR177W, TFS1, SAM1, VTA1, EMG1, ATG26, HCR1, NCW2, PWP1, NOP56, PBA1, YKE2, COQ9, MSS51, ENT2, HRD3, PNP1, ATG38, CPR6, MSC3,
RSA3, UTP13, IFH1, BNA5, EST1, LIP2, CSC1, GPN3, RCK2, YEF3, YLR257W, GSY2, HSP60, YPT6, RPS28B, NEJ1, SEC22, DCS1, CMG1, YCS4, SMD2, DBP9, YSH1, PUT7, YLR287C,
MEC3, GUF1, COQ11, GCD7, ECM38, MET17, UBC12, IMH1, CDC3, NKP2, EST2, BUD6, SFH1, PEX30, RPL38, YLR326W, NMA1, RPS25B, SGD1, VRP1, RPP0, SPO77, FKS1, GAS2, RPL26A,
YLR345W, BUD8, ILV5, ATG33, ADE13, VPS38, STE11, NMD4, YLR363W-A, GRX8, RPS22B, SSQ1, ARC18, ELO3, CSR1, CTF3, NAM2, IKI3, REH1, RPS29A, ATP10, VPS33, SKI2, DUS3, DUS4,
RPL31B, UTP21, BER1, MAG2, CRN1, SEN1, ATG23, IMD3, CNA1, TSR2, CAR2, LSM3, RPS1A, VMA6, RPL6B, FPR4, LEU3, SST2, PDP3, YLR456W, ERO1, MSC1, RSC9, PGA3, TUB3,
GTR1, NDI1, NGL3, NAB6, ATR1, COQ5, YML108W, URA5, MDM1, NUP188, CAC2, CUE4, TSL1, VPS9, YML096W, UTP14, PRE8, YML090W, YML082W, DUS1, CFF1, BET5, RPL6A, COG8, DAK1,
ORC1, TEM1, RPS1B, SML1, YML057C-A, CMP2, IMD4, SPC2, CYB2, GAL80, RSE1, RRN11, CGI121, AMD1, RAD52, RCF1, USA1, TSA1, YOX1, RPS18B, YML6, RPS17A, NSE5, APT1, CVM2,
YML018C, UBX2, GIS4, TRM12, GLO1, YPT7, CDC5, PLB2, YMR007W, ADI1, HXT2, CLU1, SEC59, BUD22, ERG5, PEX9, CSI1, PEX12, YMR027W, FAR8, ARP9, RCH1, ARA2, MCM1, NUP116,
CSM3, ERB1, STB2, STV1, AAC1, FET3, SEN15, SOV1, AVO2, MOT3, TVP18, SDD2, PDS5, SEG1, PDL32, VBA1, YTA12, YMR090W, NPL6, AIP1, UTP15, SNO1, ATP25, YMR099C, SRT1,
YPK2, PGM2, HFD1, MGR3, ASC1, ADE17, NCW1, STO1, ECM16, POM152, RRB1, ERG29, RIM11, YMR141C, RPS16A, LDO16, IMP1, YIM1, CVM1, DNF3, MSS11, PAH1, ALD3, HOT1, DDR48,
YMR173W-A, PAI3, SIP18, MMT1, FPY1, CTL1, YMR181C, SSO2, RTP1, HSC82, YMR187C, MRPS17, SGS1, RPL36A, ICY1, YMR196W, VTI1, ERG2, HFA1, YMR209C, DML1, EFR3, GAS3, GUA1, ESC1,
ERG8, FMP42, UBP8, MRE11, RRP5, RPS10B, TRI1, RNT1, YHM2, RPL20A, ZRC1, RKR1, GAD1, HOR7, GFD1, COX7, PET111, TRM732, TPS3, YMR262W, SAP30, RSN1, PRP24, TMA23, SCS7,
ZDS1, RCE1, BUL1, ATR2, RIT1, YKU70, ABZ2, HAS1, PRC1, LIP1, DYN3, ADE4, ATM1, YME2, UBP15, YMR304C-A, SCW10, PSE1, NIP1, GLC8, PRE5, YMR315W, DIA1, YMR317W, YMR320W,
YMR321C, RPD3, MDJ2, EGT2, PFA3, VNX1, ABH1, PHA2, ATP11, KRI1, RPS19B, RPL18B, MRX6, RIM21, CAF40, SEC21, POP3, PRM1, CAF120, MET2, YNL276C, GOR1, TOF1, LYP1, YIF1,
ORC5, ATX1, DSL1, SIP3, FOL1, GIS2, NRD1, RAD50, RPA49, CRS1, SUI1, SLA2, ATG2, NAR1, LAP3, YTP1, CSL4, URE2, JJJ1, CNM67, ATG4, POP1, ADE12, ALG9, IES2,
MRX7, SSB2, RIO2, RTT106, SPS18, SPS19, NNR1, SLZ1, YNL195C, YNL194C, YNL193W, CHS1, DUG3, KAR1, UBP10, MRPL19, NPR1, IPI3, YNL179C, RPS3, NOP13, YNL174W, MDG1, APC1, YNL171C,
PSD1, YNL165W, YGP1, ASI2, IGO1, INN1, RPC31, ALF1, LSM7, YNL146W, MFA2, MPF1, MEP2, AAH1, FPR1, YNL134C, KRE33, TOM22, NRK1, SPC98, NMA111, TOM70, NCS2, YNL115C, YNL114C,
RPC19, DBP2, NOP15, YAF9, LEU4, AVT4, RAS2, PHO23, RPS7B, YPT53, YNL092W, RHO2, TOP2, TCB2, MKT1, END3, PMS1, SWS2, IMP4, MLF3, LAT1, TOM7, RPL16B, FKH2, YNL067W-A,
RPL9B, MTQ1, GCD10, NOP2, YNL058C, OCA2, POR1, VAC7, COX5A, COG5, LAP2, YIP3, BOP3, GPI15, SAM50, FAP1, RCM1, PBI2, HEF3, SPO1, PYP1, IDP3, ASI3, SIS1, LST8,
PET8, RLP7, DOM34, LRO1, URK1, YNR014W, TIM23, RCF2, ATP23, YNR021W, MPP6, YNR025C, CPR8, ALG12, PPG1, ABZ1, ARC35, MRPS12, DBP6, AGA1, PET494, TRM112, FPK1, LYS9, BRE5,
POP2, NOG2, ESF2, BIO4, BIO3, PUL4, YNR066C, DSE4, YNR068C, AIF1, COS10, BDS1, YOL163W, YOL162W, CSS3, HPF1, GRE2, YOL150C, DCP1, NOP8, RIB4, PPM2, ARG8, CDC33, RTC1,
BSC6, PFK27, MED7, YGK3, MDH2, TRM13, TRM11, SMF1, RPS19A, YOL118C, RRI2, MSN1, PTH4, ZEO1, WRS1, TRM10, YPQ1, MSH2, MPD2, DUF1, MHF1, PHM7, ATG34, ATG19, REX4,
AVO1, ATP19, BRX1, MDM20, DSC2, SDH5, NBA1, NUF2, HST1, RTG1, INP54, MET22, PRS5, MAM3, ARG1, YOL057W, THI20, AIM39, DDR2, GAL11, GSH2, RRT8, LDS2, PSK2, PEX15,
NOP12, RPP2A, PRE6, YOL037C, SMC5, OPI10, YOL029C, YAP7, MDM38, TOS7, TLG2, RCL1, RPB11, PHO80, RRP6, ALG6, UTP23, DNL4, TSR3, TIR2, RTS1, YOR015W, ROD1, DDL1, AHC1,
BUB3, STI1, CRS5, PEP12, GLO4, CUE5, IRC23, DBP5, ETT1, VHS3, YOR055W, NOB1, LPL1, RPL3, CYT1, MSA1, ALG8, GYP1, UFE1, SKI7, RTS2, BUD21, ATX2, DIA2, TCB1,
TMA46, ECM3, RKI1, RPS7A, YOR097C, CRC1, RAS1, OST2, PIN2, RGS2, LEU9, TFC7, AZF1, CIM1, RPO31, RTC5, RIO1, GCY1, PFY1, ADE2, AFI1, VPS17, RUP1, LSC1, THI80,
ELG1, PNO1, MRPL23, RPB2, SLP1, ISN1, NFI1, PUP1, PET123, MTR10, DDP1, GLN4, YOR169C, YOR170W, DCS2, HEM15, MPC54, SER1, GSP2, IES4, TOA1, LIP5, MCA1, BFR1, HIS3,
NOC2, RET1, NPT1, RPB10, SAS5, AIM41, RFC1, RPB8, HER1, MCP1, RPL33B, MET7, SSP2, PUS7, ESA1, DGA1, APC5, CLP1, TMA16, NAT5, SEC63, CDC31, HNT3, GCD1, RPN8,
DSE3, VPH1, YTM1, MOD5, FSH3, YOR283W, RRP36, YOR289W, YOR292C, RPS10A, RRS1, TIM18, MUM3, CPA1, MCH5, SLY41, YOR309C, NOP58, SFG1, COT1, HSH49, PMT3, MYO2, PDR10, SCD5,
VMA4, ALA1, TEA1, YOR338W, RPA43, RPA190, YOR342C, TYE7, REV1, PYK2, PUT4, MNE1, MSC6, GDS1, SNX3, HAP5, VTS1, PDE2, PRT1, PRE10, YOR365C, SCP1, MRS6, GDH1, YOR376W,
AMF1, YOR385W, YOR387C, YPL277C, SAM3, SAM4, PBI1, ATP15, DIM1, DIP5, KEL3, FUM1, VIK1, YAH1, ATG41, GYP5, YPL247C, YPL245W, SRP68, IQG1, CIN2, YAR1, YPL238C, SUI3, USV1,
NEW1, CHP1, MMT2, FMP40, PCL8, BMS1, CBP3, LEA1, PUS1, NIP7, SRP72, TYW1, PGC1, YPL205C, HRR25, TPK2, AFT2, YIG1, RPL7B, OXR1, APL5, RSA1, POS5, MF(ALPHA)1, UIP4,
RTT10, YPL182C, CTI6, TCO89, TRE1, SPT14, MRPL40, DAP1, ATG29, CDC60, AIM44, TGS1, PRM4, ATG5, NOP53, YPL142C, MKK2, GIP3, RDS2, RPL5, SPO19, NAN1, KAP120, RNY1, DBP1,
PEX25, GDE1, DPC25, MSD1, INA17, MGR2, MSY1, NOG1, SSU1, GLR1, YPL088W, ELP3, SEN54, RPL21B, YPL077C, YPL071C, CWC27, ALD6, GRX5, SUR1, LCL1, LEE1, ARL3, DIG1, SGF11,
ELC1, NOP4, SSN3, ISM1, PMA2, PHO85, TRM44, ERG10, ULP1, IRC15, HST2, RRP12, RET3, TFC8, NCR1, LSP1, SNF8, HAT1, PDH1, YPR003C, AIM45, HAL1, ICL2, SUT2, RPA135,
MRX21, YPR014C, YPR015C, TIF6, RLF2, MCM4, ATP20, AGC1, EAF3, CCL1, ATH1, YOP1, CSR2, SRO7, GLN1, ERV2, IRC16, TIP41, TIF5, PUF2, RPL43A, TAH18, SMK1, SEC8, TFB4,
